A KEGG ortholog group

[Functional classification]
* KEGG Orthology (KO) > Brite Hierarchies > Protein families: genetic information processing > DNA repair and recombination proteins
* DNA repair and recombination proteins > Prokaryotic type > SSBR (single strand breaks repair) > BER (base exicision repair) > AP endonucleases

Name of this ortholog: endonuclease dU
KEGG ortholog K09120
Symbol: dU

[Cross-references]
* COG: COG1628

[References]
* Li J et al. DUF99 family proteins are novel endonucleases that cleave deoxyuridine on DNA substrates. J Biol Chem 300:107901 (2024) doi:10.1016/j.jbc.2024.107901
